MAPK13-IN-1
Type: synthetic organic

Targets:
1. mitogen-activated protein kinase 13 [MAPK13] (inhibitor, inhibition; pIC50 7.1; human)
2. mitogen-activated protein kinase 13 [MAPK13] (inhibitor, inhibition; pIC50 6.2; human; PMID 23187130)
3. mitogen-activated protein kinase 14 [MAPK14] (inhibitor, inhibition; pIC50 5.4; human; PMID 23187130)